A KEGG ortholog group

Functional classification
KEGG Orthology (KO) > Brite Hierarchies > Protein families: signaling and cellular processes > Secretion system
Secretion system > Type III secretion system > Type III secretion core apparatus

This ortholog is type III secretion system outer membrane ring protein.
KEGG ortholog K22504
Symbol: invG

Cross-references
COG: COG1450
TC: 1.B.22.3

References
Kaniga K et al. The Salmonella typhimurium invasion genes invF and invG encode homologues of the AraC and PulD family of proteins. Mol Microbiol 13:555-68 (1994) PMID:7997169
